One subsystem of iAB_RBC_283, a genome-scale metabolic model of Homo sapiens: 40 reactions and 8 genes.

1. Myo Inositol 1 phosphate synthase, EC 5.5.1.4
   D-Glucose 6-phosphate → 1D-myo-Inositol 1-phosphate  (cytosol)
   Genes: ISYNA1

2. Myo-inositol 1-phosphatase, EC 3.1.3.25
   H2O + 1D-myo-Inositol 1-phosphate → Myo-Inositol + Phosphate  (cytosol)
   Genes: IMPA1

3. Phosphatidylinositol-4,5-bisphosphate 5-phosphatase (C16:0, C16:0)
   H2O + Phosphatidylinositol 4,5-bisphosphate (homo sapiens, C16:0, C16:0) → 1-Phosphatidyl-1D-myo-inositol 4-phosphate (homo sapiens, C16:0, C16:0) + Phosphate  (cytosol)
   Genes: SYNJ1 or SYNJ1

4. Phosphatidylinositol 4-phosphate phospholipase C (C16:0,C16:0)
   H2O + 1-Phosphatidyl-1D-myo-inositol 4-phosphate (homo sapiens, C16:0, C16:0) → Diacylglycerol (homo sapiens, C16:0, C16:0) + H+ + 1D-myo-Inositol 1,4-bisphosphate  (cytosol)
   Genes: PLCB3

5. Phosphatidylinositol-4-phosphate 4-phosphatase (C16:0,C16:0)
   H2O + 1-Phosphatidyl-1D-myo-inositol 4-phosphate (homo sapiens, C16:0, C16:0) → Phosphatidylinositol (homo sapiens, C16:0, C16:0) + Phosphate  (cytosol)

6. Phosphatidylinositol phospholipase C (C16:0,C16:0)
   H2O + Phosphatidylinositol (homo sapiens, C16:0, C16:0) → Diacylglycerol (homo sapiens, C16:0, C16:0) + H+ + 1D-myo-Inositol 1-phosphate  (cytosol)
   Genes: PLCB3

7. Phosphatidylinositol-4,5-bisphosphate 5-phosphatase (C16:0, C18:1)
   H2O + Phosphatidylinositol 4,5-bisphosphate (homo sapiens, C16:0, C18:1) → 1-Phosphatidyl-1D-myo-inositol 4-phosphate (homo sapiens, C16:0, C18:1) + Phosphate  (cytosol)
   Genes: SYNJ1 or SYNJ1

8. Phosphatidylinositol 4-phosphate phospholipase C (C16:0,C18:1)
   H2O + 1-Phosphatidyl-1D-myo-inositol 4-phosphate (homo sapiens, C16:0, C18:1) → Diacylglycerol (homo sapiens, C16:0, C18:1) cytosol + H+ + 1D-myo-Inositol 1,4-bisphosphate  (cytosol)
   Genes: PLCB3

9. Phosphatidylinositol-4-phosphate 4-phosphatase (C16:0,C18:1)
   H2O + 1-Phosphatidyl-1D-myo-inositol 4-phosphate (homo sapiens, C16:0, C18:1) → Phosphatidylinositol (homo sapiens, C16:0, C18:1) + Phosphate  (cytosol)

10. Phosphatidylinositol phospholipase C (C16:0,C18:1)
   H2O + Phosphatidylinositol (homo sapiens, C16:0, C18:1) → Diacylglycerol (homo sapiens, C16:0, C18:1) cytosol + H+ + 1D-myo-Inositol 1-phosphate  (cytosol)
   Genes: PLCB3

11. Phosphatidylinositol-4,5-bisphosphate 5-phosphatase (C16:0, C18:2)
   H2O + Phosphatidylinositol 4,5-bisphosphate (homo sapiens, C16:0, C18:2) → 1-Phosphatidyl-1D-myo-inositol 4-phosphate (homo sapiens, C16:0, C18:2) + Phosphate  (cytosol)
   Genes: SYNJ1 or SYNJ1

12. Phosphatidylinositol 4-phosphate phospholipase C (C16:0,C18:2)
   H2O + 1-Phosphatidyl-1D-myo-inositol 4-phosphate (homo sapiens, C16:0, C18:2) → Diacylglycerol (homo sapiens, C16:0, C18:2) + H+ + 1D-myo-Inositol 1,4-bisphosphate  (cytosol)
   Genes: PLCB3

13. Phosphatidylinositol-4-phosphate 4-phosphatase (C16:0,C18:2)
   H2O + 1-Phosphatidyl-1D-myo-inositol 4-phosphate (homo sapiens, C16:0, C18:2) → Phosphatidylinositol (homo sapiens, C16:0, C18:2) + Phosphate  (cytosol)

14. Phosphatidylinositol phospholipase C (C16:0,C18:2)
   H2O + Phosphatidylinositol (homo sapiens, C16:0, C18:2) → Diacylglycerol (homo sapiens, C16:0, C18:2) + H+ + 1D-myo-Inositol 1-phosphate  (cytosol)
   Genes: PLCB3

15. Phosphatidylinositol-4,5-bisphosphate 5-phosphatase (C18:1, C18:1)
   H2O + Phosphatidylinositol 4,5-bisphosphate (homo sapiens, C18:1, C18:1) → 1-Phosphatidyl-1D-myo-inositol 4-phosphate (homo sapiens, C18:1, C18:1) + Phosphate  (cytosol)
   Genes: SYNJ1 or SYNJ1

16. Phosphatidylinositol 4-phosphate phospholipase C (C18:1,C18:1)
   H2O + 1-Phosphatidyl-1D-myo-inositol 4-phosphate (homo sapiens, C18:1, C18:1) → Diacylglycerol (homo sapiens, C18:1, C18:1) + H+ + 1D-myo-Inositol 1,4-bisphosphate  (cytosol)
   Genes: PLCB3

17. Phosphatidylinositol-4-phosphate 4-phosphatase (C18:1,C18:1)
   H2O + 1-Phosphatidyl-1D-myo-inositol 4-phosphate (homo sapiens, C18:1, C18:1) → Phosphatidylinositol (homo sapiens, C18:1, C18:1) + Phosphate  (cytosol)

18. Phosphatidylinositol phospholipase C (C18:1,C18:1)
   H2O + Phosphatidylinositol (homo sapiens, C18:1, C18:1) → Diacylglycerol (homo sapiens, C18:1, C18:1) + H+ + 1D-myo-Inositol 1-phosphate  (cytosol)
   Genes: PLCB3

19. Phosphatidylinositol-4,5-bisphosphate 5-phosphatase (C18:1, C18:2)
   H2O + Phosphatidylinositol 4,5-bisphosphate (homo sapiens, C18:1, C18:2) → 1-Phosphatidyl-1D-myo-inositol 4-phosphate (homo sapiens, C18:1, C18:2) + Phosphate  (cytosol)
   Genes: SYNJ1 or SYNJ1

20. Phosphatidylinositol 4-phosphate phospholipase C (C18:1,C18:2)
   H2O + 1-Phosphatidyl-1D-myo-inositol 4-phosphate (homo sapiens, C18:1, C18:2) → Diacylglycerol (homo sapiens, C18:1, C18:2) + H+ + 1D-myo-Inositol 1,4-bisphosphate  (cytosol)
   Genes: PLCB3

21. Phosphatidylinositol-4-phosphate 4-phosphatase (C18:1,C18:2)
   H2O + 1-Phosphatidyl-1D-myo-inositol 4-phosphate (homo sapiens, C18:1, C18:2) → Phosphatidylinositol (homo sapiens, C18:1, C18:2) + Phosphate  (cytosol)

22. Phosphatidylinositol phospholipase C (C18:1,C18:2)
   H2O + Phosphatidylinositol (homo sapiens, C18:1, C18:2) → Diacylglycerol (homo sapiens, C18:1, C18:2) + H+ + 1D-myo-Inositol 1-phosphate  (cytosol)
   Genes: PLCB3

23. Phosphatidylinositol-4,5-bisphosphate 5-phosphatase (C18:2, C16:0)
   H2O + Phosphatidylinositol 4,5-bisphosphate (homo sapiens, C18:2, C16:0) → 1-Phosphatidyl-1D-myo-inositol 4-phosphate (homo sapiens, C18:2, C16:0) + Phosphate  (cytosol)
   Genes: SYNJ1 or SYNJ1

24. Phosphatidylinositol 4-phosphate phospholipase C (C18:2,C16:0)
   H2O + 1-Phosphatidyl-1D-myo-inositol 4-phosphate (homo sapiens, C18:2, C16:0) → Diacylglycerol (homo sapiens, C18:2, C16:0) + H+ + 1D-myo-Inositol 1,4-bisphosphate  (cytosol)
   Genes: PLCB3

25. Phosphatidylinositol-4-phosphate 4-phosphatase (C18:2,C16:0)
   H2O + 1-Phosphatidyl-1D-myo-inositol 4-phosphate (homo sapiens, C18:2, C16:0) → Phosphatidylinositol (homo sapiens, C18:2, C16:0) + Phosphate  (cytosol)

26. Phosphatidylinositol phospholipase C (C18:2,C16:0)
   H2O + Phosphatidylinositol (homo sapiens, C18:2, C16:0) → Diacylglycerol (homo sapiens, C18:2, C16:0) + H+ + 1D-myo-Inositol 1-phosphate  (cytosol)
   Genes: PLCB3

27. Phosphatidylinositol-4,5-bisphosphate 5-phosphatase (C18:2, C18:1)
   H2O + Phosphatidylinositol 4,5-bisphosphate (homo sapiens, C18:2, C18:1) → 1-Phosphatidyl-1D-myo-inositol 4-phosphate (homo sapiens, C18:2, C18:1) + Phosphate  (cytosol)
   Genes: SYNJ1 or SYNJ1

28. Phosphatidylinositol 4-phosphate phospholipase C (C18:2,C18:1)
   H2O + 1-Phosphatidyl-1D-myo-inositol 4-phosphate (homo sapiens, C18:2, C18:1) → Diacylglycerol (homo sapiens, C18:2, C18:1) + H+ + 1D-myo-Inositol 1,4-bisphosphate  (cytosol)
   Genes: PLCB3

29. Phosphatidylinositol-4-phosphate 4-phosphatase (C18:2,C18:1)
   H2O + 1-Phosphatidyl-1D-myo-inositol 4-phosphate (homo sapiens, C18:2, C18:1) → Phosphatidylinositol (homo sapiens, C18:2, C18:1) + Phosphate  (cytosol)

30. Phosphatidylinositol phospholipase C (C18:2,C18:1)
   H2O + Phosphatidylinositol (homo sapiens, C18:2, C18:1) → Diacylglycerol (homo sapiens, C18:2, C18:1) + H+ + 1D-myo-Inositol 1-phosphate  (cytosol)
   Genes: PLCB3

31. Phosphatidylinositol 4,5-bisphosphate phospholipase C (C16:0, C16:0)
   H2O + Phosphatidylinositol 4,5-bisphosphate (homo sapiens, C16:0, C16:0) → Diacylglycerol (homo sapiens, C16:0, C16:0) + H+ + 1D myo Inositol 1 4 5 trisphosphate  (cytosol)
   Genes: PLCB3

32. Inositol-1,4,5-trisphosphate 3-kinase
   ATP + 1D myo Inositol 1 4 5 trisphosphate → ADP + H+ + 1D myo Inositol 1 3 4 5 tetrakisphosphate  (cytosol)
   Genes: ITPKB or ITPKA or ITPKC

33. D-myo-Inositol 1,3,4,5-tetrakisphosphate 5-phosphohydrolase
   H2O + 1D myo Inositol 1 3 4 5 tetrakisphosphate → 1D-myo-Inositol 1,3,4-trisphosphate + Phosphate  (cytosol)
   Genes: INPP5D or SYNJ1 or SYNJ1

34. D-myo-Inositol-1,4,5-trisphosphate 5-phosphohydrolase
   H2O + 1D myo Inositol 1 4 5 trisphosphate → 1D-myo-Inositol 1,4-bisphosphate + Phosphate  (cytosol)
   Genes: INPP5D or SYNJ1 or SYNJ1

35. Phosphatidylinositol 4,5-bisphosphate phospholipase C (C16:0, C18:1)
   H2O + Phosphatidylinositol 4,5-bisphosphate (homo sapiens, C16:0, C18:1) → Diacylglycerol (homo sapiens, C16:0, C18:1) cytosol + H+ + 1D myo Inositol 1 4 5 trisphosphate  (cytosol)
   Genes: PLCB3

36. Phosphatidylinositol 4,5-bisphosphate phospholipase C (C16:0, C18:2)
   H2O + Phosphatidylinositol 4,5-bisphosphate (homo sapiens, C16:0, C18:2) → Diacylglycerol (homo sapiens, C16:0, C18:2) + H+ + 1D myo Inositol 1 4 5 trisphosphate  (cytosol)
   Genes: PLCB3

37. Phosphatidylinositol 4,5-bisphosphate phospholipase C (C18:1, C18:1)
   H2O + Phosphatidylinositol 4,5-bisphosphate (homo sapiens, C18:1, C18:1) → Diacylglycerol (homo sapiens, C18:1, C18:1) + H+ + 1D myo Inositol 1 4 5 trisphosphate  (cytosol)
   Genes: PLCB3

38. Phosphatidylinositol 4,5-bisphosphate phospholipase C (C18:1, C18:2)
   H2O + Phosphatidylinositol 4,5-bisphosphate (homo sapiens, C18:1, C18:2) → Diacylglycerol (homo sapiens, C18:1, C18:2) + H+ + 1D myo Inositol 1 4 5 trisphosphate  (cytosol)
   Genes: PLCB3

39. Phosphatidylinositol 4,5-bisphosphate phospholipase C (C18:2, C16:0)
   H2O + Phosphatidylinositol 4,5-bisphosphate (homo sapiens, C18:2, C16:0) → Diacylglycerol (homo sapiens, C18:2, C16:0) + H+ + 1D myo Inositol 1 4 5 trisphosphate  (cytosol)
   Genes: PLCB3

40. Phosphatidylinositol 4,5-bisphosphate phospholipase C (C18:2, C18:1)
   H2O + Phosphatidylinositol 4,5-bisphosphate (homo sapiens, C18:2, C18:1) → Diacylglycerol (homo sapiens, C18:2, C18:1) + H+ + 1D myo Inositol 1 4 5 trisphosphate  (cytosol)
   Genes: PLCB3

Genes: INPP5D, SYNJ1, ITPKB, ITPKA, ITPKC, IMPA1, ISYNA1, PLCB3

Subsystem: Inositol Phosphate Metabolism